Glycolipid Biosynthesis

ModelSEED biochemistry holds 120 reactions in this class.

Broader classes: Fatty Acid and Lipid Biosynthesis

Pathways whose reactions all fall in this class (8):
- α-diglucosyldiacylglycerol biosynthesis (4 reactions)
- galactolipid biosynthesis I (27 reactions)
- galactolipid biosynthesis II (23 reactions)
- glucosylglycerol biosynthesis (10 reactions)
- glycolipid desaturation (56 reactions)
- phosphatidylinositol mannoside biosynthesis (11 reactions)
- polyacyltrehalose biosynthesis (7 reactions)
- rhamnolipid biosynthesis (4 reactions)